A mathematical model

61. ATP_MAINTENANCE: ATP [cell_cytoplasm] <=> ADP [cell_cytoplasm] + P [cell_cytoplasm]
   rate = cell * Function_for_ATP_MAINTENANCE(Vmax, ADP, P, ATP, Keq)
   with Vmax = 1.30166, Keq = 3.63369
62. XCH_GLC: GLCx [extracellular] <=> GLCp [cell_periplasm]
   rate = Function_for_XCH_RMM(Vmax, GLCx, GLCp, Km)
   with Vmax = 100, Km = 10
63. PIT: Pp [cell_periplasm] + Hout [cell_periplasm] <=> P [cell_cytoplasm] + Hin [cell_cytoplasm]
   modifiers: Hout [cell_periplasm], Hin [cell_cytoplasm]
   rate = Function_for_PIT(Vmax, Hout, Hin, Pp, KmPp, Kr, P, KmP)
   with Vmax = 7.146, KmPp = 0.025, Kr = 0.1, KmP = 12.18
64. XCH_P: Px [extracellular] <=> Pp [cell_periplasm]
   rate = Function_for_XCH_RMM(Vmax, Px, Pp, Km)
   with Vmax = 100, Km = 10
65. XCH_ACE1: ACE [cell_cytoplasm] <=> ACEp [cell_periplasm]
   rate = Function_for_XCH_RMM(Vmax, ACEx, ACEp, Km)
   with Vmax = 100, Km = 10
66. _ACE_OUT: ACEx [extracellular] => (nothing)
   rate = extracellular * DILL * ACEx_0
67. XCH_ACE2: ACEp [cell_periplasm] <=> ACEx [extracellular]
   rate = Function_for_XCH_RMM(Vmax, ACEp, ACEx_0, Km)
   with Vmax = 100, Km = 10
68. GL6P_HYDROLYSIS: GL6P [cell_cytoplasm] <=> PGN [cell_cytoplasm]
   rate = cell * Function_for_GL6P_HYDROLYSIS(KGl6Phydrol, GL6P, PGN, KeqGl6Phydrol)
   with KGl6Phydrol = 0.000167, KeqGl6Phydrol = 42.8
69. _1_1_G3pD: DAP [cell_cytoplasm] + NADPH [cell_cytoplasm] <=> G3P [cell_cytoplasm] + NADP [cell_cytoplasm]
   rate = cell * Function_for__1_1_G3PD2(DAP, NADPH, G3P, NADP, Keq, Kma, Kmp, Kmb, Kmq, Vmax)
   with Keq = 900, Kma = 0.18, Kmp = 0.03, Kmb = 0.0034, Kmq = 0.165, Vmax = 0.03095
70. _1_2_G3pP: G3P [cell_cytoplasm] => GLY [cell_cytoplasm] + P [cell_cytoplasm]
   rate = cell * Henri_Michaelis_Menten__irreversible(G3P, Km, V)
   with Km = 2.9, V = 0.7741
71. _1_3_GlyK: ATP [cell_cytoplasm] + GLY [cell_cytoplasm] => ADP [cell_cytoplasm] + G3P [cell_cytoplasm]
   rate = cell * Function_for__1_3_GlyK(Vmax, ATP, GLY, Kia, Kmb, Kma)
   with Vmax = 0.2052, Kia = 0.086, Kmb = 0.0054, Kma = 0.0081
72. _1_4_AccC: ACCOA [cell_cytoplasm] + ATP [cell_cytoplasm] => MCOA [cell_cytoplasm] + ADP [cell_cytoplasm]
   rate = cell * Function_for__1_4_ACCOAC(Vmax, ACCOA, Kma, MCOA, Kip, ATP, Kmb)
   with Vmax = 0.2914, Kma = 0.018, Kip = 0.07, Kmb = 0.06
73. _2_3_SynthACCOA: ACCOA [cell_cytoplasm] => (nothing)
   rate = cell * k1 * ACCOA
   with k1 = 0.697996
74. _2_4_SynthMCOA: MCOA [cell_cytoplasm] => (nothing)
   rate = cell * k1 * MCOA
   with k1 = 0.0925
75. _1_5_GluD: AKG [cell_cytoplasm] + NADPH [cell_cytoplasm] => LGLU [cell_cytoplasm] + NADP [cell_cytoplasm]
   rate = cell * Function_for__1_5_GluD(Vmax, AKG, Kma, NADPH, Kmb, n)
   with Vmax = 0.1716, Kma = 0.495, Kmb = 0.0345, n = 0.92
76. _1_6_AspAT: OAA [cell_cytoplasm] + LGLU [cell_cytoplasm] <=> ASP [cell_cytoplasm] + AKG [cell_cytoplasm]
   rate = cell * Function_for__1_6_AspTA(Vmax, OAA, LGLU, ASP, AKG, Keq, Kmb, Kma, Kmp, Kmq)
   with Vmax = 2.5548, Keq = 3.2, Kmb = 0.19, Kma = 19.07, Kmp = 0.437, Kmq = 2.94
77. _1_7_AspC: ASP [cell_cytoplasm] => BA [cell_cytoplasm]
   rate = cell * Henri_Michaelis_Menten__irreversible(ASP, Km, V)
   with Km = 0.1555, V = 57
78. _2_5_SynthLGLU: LGLU [cell_cytoplasm] => (nothing)
   rate = cell * k1 * LGLU
   with k1 = 0.3826
79. _2_6_SynthASP: ASP [cell_cytoplasm] => (nothing)
   rate = cell * k1 * ASP
   with k1 = 0.0518
80. _2_7_SynthBA: BA [cell_cytoplasm] => (nothing)
   rate = cell * k1 * BA
   with k1 = 1e-05
81. _7_3_XCH_MCOA1: MCOA [cell_cytoplasm] <=> MCOAp [cell_periplasm]
   rate = Function_for_XCH_RMM(Vmax, MCOA, MCOAp, Km)
   with Vmax = 100, Km = 10
82. _7_4_XCH_MCOA2: MCOAp [cell_periplasm] <=> MCOAx [extracellular]
   rate = Function_for_XCH_RMM(Vmax, MCOAp, MCOAx, Km)
   with Vmax = 100, Km = 10
83. _7_5_XCH_BA1: BA [cell_cytoplasm] <=> BAp [cell_periplasm]
   rate = Function_for_XCH_RMM(Vmax, BA, BAp, Km)
   with Vmax = 100, Km = 10
84. _7_6_XCH_BA2: BAp [cell_periplasm] <=> BAx [extracellular]
   rate = Function_for_XCH_RMM(Vmax, BAp, BAx, Km)
   with Vmax = 100, Km = 10
85. _2_1_SynthDAP: DAP [cell_cytoplasm] => (nothing)
   rate = cell * k1 * DAP
   with k1 = 0.020064
86. _7_7_XCH_GLY1: GLY [cell_cytoplasm] <=> GLYp [cell_periplasm]
   rate = Function_for_XCH_RMM(Vmax, GLY, GLYp, Km)
   with Vmax = 100, Km = 10
87. _7_8_XCH_GLY2: GLYp [cell_periplasm] <=> GLYx [extracellular]
   rate = Function_for_XCH_RMM(Vmax, GLYp, GLYx, Km)
   with Vmax = 100, Km = 10
88. _1_8_GlyD: GLY [cell_cytoplasm] + NAD [cell_cytoplasm] => DAH [cell_cytoplasm] + NADH [cell_cytoplasm]
   rate = cell * Rate_Law_for__1_8_GlyDh(Vmax, GLY, J3, L3, NAD, K3)
   with Vmax = 14.7167, J3 = 47.83, L3 = 0.98, K3 = 1.385
89. _1_9_DhaPT: DAH [cell_cytoplasm] + PEP [cell_cytoplasm] => DAP [cell_cytoplasm] + PYR [cell_cytoplasm]
   rate = cell * k1 * DAH * PEP
   with k1 = 0.0586
90. _BA_OUT: BAx [extracellular] => (nothing)
   rate = extracellular * DILL * BAx
91. _MCOA_OUT: MCOAx [extracellular] => (nothing)
   rate = extracellular * DILL * MCOAx
92. _GLC_OUT: GLCx [extracellular] => (nothing)
   rate = extracellular * DILL * GLCx

Rules and equations
- MgATP = MG * ATP / (KdATPMg + MG)
- MgADP = MG * ADP / (KdADPMg + MG)
- MgFDP = MG * FDP / (KdFDPMg + MG)

Functions
- Henri_Michaelis_Menten__irreversible(substrate, Km, V) = V * substrate / (Km + substrate)
- Function_for_TPI(DAP, GAP, Keq, KmDAP, KmGAP, Vmax) = Vmax * (DAP - GAP / Keq) / KmDAP / (1 + DAP / KmDAP + GAP / KmGAP)
- Function_for_GDH(BPG, GAP, Keq, KmBPG, KmGAP, KmNAD, KmNADH, KmP, NAD, NADH, P, Vmax) = Vmax * (P * GAP * NAD - BPG * NADH / Keq) / (KmP * KmGAP * KmNAD) / ((1 + P / KmP) * (1 + GAP / KmGAP) * (1 + NAD / KmNAD) + (1 + BPG / KmBPG) * (1 + NADH / KmNADH) - 1)
- Function_for_PGI(F6P, G6P, Keq, KmF6P, KmG6P, KmPEP, PEP, Vmax, PGN, KmPGN) = Vmax * (G6P - F6P / Keq) / KmG6P / (1 + F6P / KmF6P + G6P / KmG6P + PEP / KmPEP + PGN / KmPGN)
- Function_for_GPM(Keq, KmPGA2, KmPGA3, PGA2, PGA3, Vmax) = Vmax * (PGA3 - PGA2 / Keq) / KmPGA3 / (1 + PGA3 / KmPGA3 + PGA2 / KmPGA2)
- Function_for_PGK(BPG, Keq, KmADPMg, KmATPMg, KmBPG, KmPGA3, MgADP, MgATP, PGA3, Vmax) = Vmax * (MgADP * BPG - MgATP * PGA3 / Keq) / (KmADPMg * KmBPG) / (1 + MgADP / KmADPMg + BPG / KmBPG + MgADP / KmADPMg * BPG / KmBPG + MgATP / KmATPMg + PGA3 / KmPGA3 + MgATP / KmATPMg * PGA3 / KmPGA3)
- Function_for_ENO(Keq, KmPEP, KmPGA2, PEP, PGA2, Vmax) = Vmax * (PGA2 - PEP / Keq) / KmPGA2 / (1 + PGA2 / KmPGA2 + PEP / KmPEP)
- Function_for_PYK(ADP, FDP, G6P, GL6P, KefrFDP, KefrG6P, KefrGL6P, KefrR5P, KefrRU5P, KefrS7P, KefrX5P, KeftATP, KeftSUCCOA, KirADP, KirATP, KirPEP, KirPYR, KirPyrATP, KitADP, KitATP, KitPEP, KitPYR, KitPyrATP, KmrADPMg, KmrPEP, KmtADPMg, KmtPEP, L0, MgADP, MgATP, PEP, PYR, R5P, RU5P, S7P, SUCCOA, Vmax, X5P, n) = Vmax * n * PEP * MgADP / (KirPEP * KmrADPMg) / (1 + KmrPEP / KirPEP * MgADP / KmrADPMg + MgATP / KirATP + MgADP / KmrADPMg * PEP / KirPEP + KmrADPMg / KmrADPMg * (1 + (ADP - MgADP) / KirADP) * PEP / KirPEP + PYR / KirPYR + MgATP / KirPyrATP * PYR / KirPYR) / (1 + L0 * ((1 + KmtPEP / KitPEP * MgADP / KmtADPMg + MgATP / KitATP + MgADP * PEP / (KitPEP * KmtADPMg) + (1 + (ADP - MgADP) / KitADP) * PEP / KitPEP + PYR / KitPYR + MgATP / KitPyrATP * PYR / KitPYR) * (1 + SUCCOA / KeftSUCCOA + MgATP * SUCCOA / (KeftATP * KeftSUCCOA)) / ((1 + KmrPEP / KirPEP * MgADP / KmrADPMg + MgATP / KirATP + MgADP / KmrADPMg * PEP / KirPEP + (1 + (ADP - MgADP) / KirADP) * PEP / KirPEP + PYR / KirPYR + MgATP / KirPyrATP * PYR / KirPYR) * (1 + FDP / KefrFDP + G6P / KefrG6P + GL6P / KefrGL6P + R5P / KefrR5P + RU5P / KefrRU5P + S7P / KefrS7P + X5P / KefrX5P)))^n)
- Function_for_PFK(ATP, F6P, FDP, KefrADP, KefrPEP, KeftADP, KeftPEP, Keq, KirADP, KirATP, KirF6P, KirFDP, KitADP, KitATP, KitF6P, KitFDP, KmrADP, KmrATPMg, KmrF6P, KmrFDP, KmtADP, KmtATPMg, KmtF6P, KmtFDP, L0, MgADP, MgATP, PEP, Vmax, Wr, Wt, n) = Vmax * n * (MgATP * F6P - MgADP * FDP / Keq) / (KirF6P * KmrATPMg) / (1 + KmrFDP / KirFDP * MgADP / KmrADP + KmrF6P / KirF6P * MgATP / KmrATPMg + KmrFDP / KirFDP * MgADP / KmrADP * F6P / KirF6P + MgATP / KmrATPMg * F6P / KirF6P + MgADP / KirADP * MgATP / KmrATPMg * F6P / KirF6P + (1 + (ATP - MgATP) / KirATP) * F6P / KirF6P + FDP / KirFDP + MgADP / KmrADP * FDP / KirFDP + KmrF6P / KirF6P * MgATP / KmrATPMg * FDP / KirFDP + Wr * KmrF6P / KirF6P * MgADP / KirADP * MgATP / KmrATPMg * FDP / KmrFDP) / (1 + L0 * ((1 + KmtFDP / KitFDP * MgADP / KmtADP + KmtF6P / KitF6P * MgATP / KmtATPMg + KmtFDP / KitFDP * MgADP / KmtADP * F6P / KitF6P + MgATP / KmtATPMg * F6P / KitF6P + MgADP / KitADP * MgATP / KmtATPMg * F6P / KitF6P + (1 + (ATP - MgATP) / KitATP) * F6P / KitF6P + FDP / KitFDP + MgADP / KmtADP * FDP / KitFDP + KmtF6P / KitF6P * MgATP / KmtATPMg * FDP / KitFDP + Wt * KmtF6P / KitF6P * MgADP / KitADP * MgATP / KmtATPMg * FDP / KmtFDP) * (1 + MgADP / KeftADP + PEP / KeftPEP + MgADP / KeftADP * PEP / KeftPEP) / ((1 + KmrFDP / KirFDP * MgADP / KmrADP + KmrF6P * MgATP / (KirF6P * KmrATPMg) + KmrFDP / KirFDP * MgADP / KmrADP * F6P / KirF6P + MgATP / KmrATPMg * F6P / KirF6P + MgADP / KirADP * MgATP / KmrATPMg * F6P / KirF6P + (1 + (ATP - MgATP) / KirATP) * F6P / KirF6P + FDP / KirFDP + MgADP / KmrADP * FDP / KirFDP + KmrF6P / KirF6P * MgATP / KmrATPMg * FDP / KirFDP + Wr * KmrF6P / KirF6P * MgADP / KirADP * MgATP / KmrATPMg * FDP / KmrFDP) * (1 + MgADP / KefrADP + PEP / KefrPEP + MgADP / KefrADP * PEP / KefrPEP)))^n)
- Function_for_FBA(DAP, FDP, GAP, Keq, KmDAP, KmFDP, KmGAP, KmPEP, PEP, Vmax) = Vmax * (FDP - DAP * GAP / Keq) / KmFDP / (1 + FDP / KmFDP + DAP / KmDAP + DAP / KmDAP * GAP / KmGAP + PEP / KmPEP)
- Function_for_SDH(FUM, KefFUM, KefSUC, Keq, KmFUM, KmQ, KmQH2, KmSUC, Q, QH2, SUC, Vmax) = Vmax * (SUC * Q - FUM * QH2 / Keq) / (KefSUC * KmQ) / (1 + FUM / KefFUM + KmSUC / KefSUC * Q / KmQ + KmFUM / KefFUM * QH2 / KmQH2 + FUM / KefFUM * QH2 / KmQH2 + SUC / KefSUC + SUC / KefSUC * Q / KmQ)
- Function_for_MQO(Keq, KmMAL, KmOAA, KmQ, KmQH2, MAL, OAA, Q, QH2, Vmax) = Vmax * (MAL * Q - OAA * QH2 / Keq) / (KmMAL * KmQ) / ((1 + MAL / KmMAL) * (1 + Q / KmQ) + (1 + OAA / KmOAA) * (1 + QH2 / KmQH2) - 1)
- Function_for_ACEA(GLX, ICIT, KdICITsuc, KdPEP, KdPEPglx, KdPEPicit, KdPGA3, KdSUC, Keq, KmGLX, KmICIT, KmSUC, PEP, PGA3, SUC, Vmax) = Vmax * (ICIT - GLX * SUC / Keq) / KmICIT / (1 + ICIT / KmICIT * (1 + PEP / KdPEPicit) + SUC / KdSUC * (1 + ICIT / KdICITsuc) + KmSUC / KdSUC * GLX / KmGLX * (1 + PEP / KdPEPglx) + GLX / KmGLX * SUC / KdSUC + PEP / KdPEP + PGA3 / KdPGA3)
- Function_for_X5P_GAP_TKT(GAP, Keq, X5P, kcat, tkt, tktC2) = kcat * (tkt * X5P - GAP * tktC2 / Keq)
- Function_for_F6P_GAP_TAL(F6P, GAP, Keq, kcat, tal, talC3) = kcat * (GAP * talC3 - F6P * tal / Keq)
- Function_for_RPE(Keq, KmRU5P, KmX5P, RU5P, Vmax, X5P) = Vmax * (RU5P - X5P / Keq) / KmRU5P / (1 + RU5P / KmRU5P + X5P / KmX5P)
- Function_for_GLT(ACCOA, AKG, ATP, CIT, COA, KdACCOA0, KdcsCIT, KdcsCOA, KdcsOAA, Keq, Ki1AKG, Ki1NADH, Ki2AKG, Ki2NADH, KiATP, KmACCOA0, KmOAA0, KmcsCIT, KmcsCOA, NADH, OAA, Vmax) = Vmax * (ACCOA * OAA - CIT * COA / Keq) / (KdACCOA0 * KmOAA0) / (ACCOA / KdACCOA0 * (1 + AKG / Ki1AKG + NADH / Ki1NADH) + ACCOA / KdACCOA0 * OAA / KmOAA0 * (1 + AKG / Ki2AKG + NADH / Ki2NADH) + (1 + ATP / KiATP) * (1 + KmACCOA0 / KdACCOA0 * OAA / KmOAA0) + KmcsCOA / KdcsCOA * CIT / KmcsCIT + KmcsCOA / KdcsCOA * ACCOA / KdACCOA0 * CIT / KmcsCIT + COA / KdcsCOA + CIT / KmcsCIT * OAA / KmOAA0 + ACCOA / KdACCOA0 * CIT / KdcsCIT * OAA / KmOAA0 + KmACCOA0 / KdACCOA0 * COA / KdcsCOA * OAA / KmOAA0 + CIT / KmcsCIT * COA / KdcsCOA * OAA / KdcsOAA)
- Function_for_F6P_E4P_TKT(E4P, F6P, Keq, kcat, tkt, tktC2) = kcat * (E4P * tktC2 - F6P * tkt / Keq)
- Function_for_S7P_R5P_TKT(Keq, R5P, S7P, kcat, tkt, tktC2) = kcat * (R5P * tktC2 - S7P * tkt / Keq)
- Function_for_PPC(ACCOA, ASP, CIT, CYS, FDP, FUM, HCO3, KdrOAA, KdrPEP, KdtOAA, KdtPEP, KefrACCOA, KefrASP, KefrCIT, KefrCYS, KefrFDP, KefrFDPACCOA, KefrFUM, KefrMAL, KefrSUC, KeftACCOA, KeftASP, KeftCIT, KeftCYS, KeftFDP, KeftFDPACCOA, KeftFUM, KeftMAL, KeftSUC, Keq, KmrHCO3, KmrOAA, KmrP, KmrPEP, KmtHCO3, KmtOAA, KmtP, KmtPEP, L0, MAL, OAA, P, PEP, SUC, Vmax, n) = Vmax * n * (PEP * HCO3 - OAA * P / Keq) / (KdrPEP * KmrHCO3) / (1 + KmrPEP / KdrPEP * HCO3 / KmrHCO3 + KmrOAA / KdrOAA * P / KmrP + OAA / KdrOAA + P / KmrP * OAA / KdrOAA + HCO3 / KmrHCO3 * PEP / KdrPEP + PEP / KdrPEP) / (1 + L0 * ((1 + ACCOA / KeftACCOA + FDP / KeftFDP + FDP / KeftFDP * ACCOA / KeftFDPACCOA) * (1 + KmtPEP / KdtPEP * HCO3 / KmtHCO3 + KmtOAA / KdtOAA * P / KmtP + OAA / KdtOAA + P / KmtP * OAA / KdtOAA + HCO3 / KmtHCO3 * PEP / KdtPEP + PEP / KdtPEP) * (1 + ASP / KeftASP + CYS / KeftCYS + CIT / KeftCIT + FUM / KeftFUM + MAL / KeftMAL + SUC / KeftSUC) / ((1 + ACCOA / KefrACCOA + FDP / KefrFDP + FDP / KefrFDP * ACCOA / KefrFDPACCOA) * (1 + KmrPEP / KdrPEP * HCO3 / KmrHCO3 + KmrOAA / KdrOAA * P / KmrP + OAA / KdrOAA + P / KmrP * OAA / KdrOAA + HCO3 / KmrHCO3 * PEP / KdrPEP + PEP / KdrPEP) * (1 + ASP / KefrASP + CYS / KefrCYS + CIT / KefrCIT + FUM / KefrFUM + MAL / KefrMAL + SUC / KefrSUC)))^n)
- Function_for_S7P_E4P_TAL(E4P, Keq, S7P, kcat, tal, talC3) = kcat * (S7P * tal - E4P * talC3 / Keq)
- Function_for_PDH(ACCOA, COA, HCO3, Keq, KmACCOA, KmCOA, KmHCO3, KmNAD, KmNADH, KmPYR, NAD, NADH, PYR, Vmax) = Vmax * (COA * NAD * PYR - ACCOA * NADH * HCO3 / Keq) / (KmCOA * KmNAD * KmPYR) / (ACCOA / KmACCOA + NADH / KmNADH + ACCOA / KmACCOA * NADH / KmNADH + COA / KmCOA * NADH / KmNADH + ACCOA / KmACCOA * COA / KmCOA * NADH / KmNADH + NAD / KmNAD * NADH / KmNADH + COA / KmCOA * NAD / KmNAD * NADH / KmNADH + ACCOA / KmACCOA * PYR / KmPYR + ACCOA / KmACCOA * COA / KmCOA * PYR / KmPYR + COA / KmCOA * (1 + NAD / KmNAD) * PYR / KmPYR + NAD / KmNAD * (1 + COA / KmCOA + PYR / KmPYR)) / (1 + HCO3 / KmHCO3)
- Function_for_ACN_2(ACO, CIT, ICIT, Keq, KmACO, KmCIT, KmICIT, Vmax) = Vmax * (ACO - ICIT / Keq) / KmACO / (1 + ACO / KmACO + ICIT / KmICIT + CIT / KmCIT)
- Function_for_ZWF(G6P, GL6P, KdG6P, KdGL6P, Keq, KmG6P, KmGL6P, KmNADP, KmNADPH, NADP, NADPH, Vmax) = Vmax * (G6P * NADP - GL6P * NADPH / Keq) / (KdG6P * KmNADP) / (1 + G6P / KdG6P + KmG6P / KdG6P * NADP / KmNADP + G6P / KdG6P * NADP / KmNADP + KmGL6P / KdGL6P * NADPH / KmNADPH + GL6P / KdGL6P * NADPH / KmNADPH)
- Function_for_GND(ATP, FDP, HCO3, KdHCO3, KdHCO3NADPH, KdNADP, KdNADPH, KdRu5P, KefATP, KefFbP, KefNADPATP, KefNADPFbP, Keq, KmHCO3, KmNADP, KmNADPH, KmPGN, KmRU5P, NADP, NADPH, PGN, RU5P, Vmax) = Vmax * (NADP * PGN - NADPH * RU5P * HCO3 / Keq) / (KdNADP * KmPGN) / (1 + NADP / KdNADP + FDP / KefFbP + NADP / KdNADP * FDP / KefNADPFbP + KmNADP / KdNADP * PGN / KmPGN + NADP / KdNADP * PGN / KmPGN + ATP / KefATP + ATP / KefNADPATP * KmNADP / KdNADP * PGN / KmPGN + HCO3 / KdHCO3 + NADPH / KdNADPH + RU5P / KdRu5P + HCO3 / KdHCO3 * NADPH / KdHCO3NADPH + HCO3 / KdHCO3 * KmNADPH / KdHCO3NADPH * RU5P / KmRU5P + HCO3 / KdHCO3 * NADPH / KdHCO3NADPH * RU5P / KmRU5P + KmHCO3 / KdHCO3 * NADPH / KdHCO3NADPH * RU5P / KmRU5P)
- Function_for_FBP(AMP, F6P, FDP, KdFDPMg, KirAMP, KirAMPFDP, KirF6P, KirF6PMg, KirFDP, KirFDPMg, KirFDPMgMg, KirP, KirPF6P, KirPF6PMg, KirPMg, KitAMP, KitAMPFDP, KitF6P, KitF6PMg, KitFDP, KitFDPMg, KitFDPMgMg, KitP, KitPF6P, KitPF6PMg, KitPMg, KmrFDP, KmrMg, KmtFDP, KmtMg, L0, MG, MgFDP, P, Vmax, n) = Vmax * n * MgFDP / KirFDPMg / (1 + KmrFDP / KirFDP * MG / KmrMg + P / KirP + P / KirP * MG / KirPMg + F6P / KirF6P + F6P / KirF6P * MG / KirF6PMg + P / KirP * F6P / KirPF6P + P / KirP * F6P / KirPF6P * MG / KirPF6PMg + (FDP - MgFDP) / KirFDP + KdFDPMg / KmrMg * MgFDP / KirFDP + AMP / KirAMP + MgFDP / KirFDPMg + MgFDP / KirFDPMg * MG / KirFDPMgMg + AMP / KirAMP * (FDP - MgFDP) / KirAMPFDP) / (1 + L0 * ((1 + KmtFDP / KitFDP * MG / KmtMg + P / KitP + P / KitP * MG / KitPMg + F6P / KitF6P + F6P / KitF6P * MG / KitF6PMg + P / KitP * F6P / KitPF6P + P / KitP * F6P / KitPF6P * MG / KitPF6PMg + (FDP - MgFDP) / KitFDP + KdFDPMg / KmtMg * MgFDP / KitFDP + AMP / KitAMP + MgFDP / KitFDPMg + MgFDP / KitFDPMg * MG / KitFDPMgMg + AMP / KitAMP * (FDP - MgFDP) / KitAMPFDP) / (1 + KmrFDP / KirFDP * MG / KmrMg + P / KirP + P / KirP * MG / KirPMg + F6P / KirF6P + F6P / KirF6P * MG / KirF6PMg + P / KirP * F6P / KirPF6P + P / KirP * F6P / KirPF6P * MG / KirPF6PMg + (FDP - MgFDP) / KirFDP + KdFDPMg / KmrMg * MgFDP / KirFDP + AMP / KirAMP + MgFDP / KirFDPMg + MgFDP / KirFDPMg * MG / KirFDPMgMg + AMP / KirAMP * (FDP - MgFDP) / KirAMPFDP))^n)
- Function_for_PCK(ADP, HCO3, Keq, KmADP, KmATP, KmHCO3, KmOAA, KmPEP, MgADP, MgATP, OAA, PEP, Vmax) = Vmax * (MgATP * OAA - HCO3 * MgADP * PEP / Keq) / (KmATP * KmOAA) / (1 + HCO3 / KmHCO3 + HCO3 / KmHCO3 * ADP / KmADP + MgADP / KmADP + MgATP / KmATP + OAA / KmOAA + MgATP / KmATP * OAA / KmOAA + HCO3 / KmHCO3 * PEP / KmPEP + PEP / KmPEP + HCO3 / KmHCO3 * MgADP / KmADP * PEP / KmPEP + MgADP / KmADP * PEP / KmPEP)
- Function_for_PPS(ADP, AKG, AMP, ATP, KdADPMg, KdAMP, KdATPMg, KdATPMgPPS, KdMg, KdP, KdPEP, KdPYR, KefADP, KefAKG, KefATP, KefOAA, Keq, KmAMP, KmATPMg, KmP, KmPEP, KmPYR, MG, MgADP, MgATP, OAA, P, PEP, PYR, Vmax, W, alpha) = Vmax * (MgATP * PYR - AMP * PEP * P * MG / Keq) / (KmATPMg * KmPYR) / (MgATP / KmATPMg + alpha * P / KdP * MgATP / KmATPMg + alpha * AMP / KdAMP * MgATP / KmATPMg + alpha * P / KdP * AMP / KdAMP * MgATP / KmATPMg + alpha * MG / KdMg * P / KmP * AMP / KdAMP * MgATP / KdATPMgPPS / (W * (1 + MG / KdMg)) + MgATP / KmATPMg * AKG / KefAKG + (1 + MG / KdMg) * AKG / KefAKG * PEP / KmPEP / W + MgATP / KmATPMg * OAA / KefOAA + (1 + MG / KdMg) * OAA / KefOAA * PEP / KmPEP / W + MG / KdMg * P / KmP * AMP / KdAMP / W + alpha * P / KdP * AMP / KdAMP * PEP / KmPEP / W + alpha * MG / KdMg * P / KmP * AMP / KdAMP * PEP / KmPEP / W + alpha * (1 + MG / KdMg) * (KmAMP / KdAMP * P / KmP * PEP / KmPEP + AMP / KdAMP * PEP / KmPEP) / W + (1 + MG / KdMg) * PYR / KmPYR + MgATP / KmATPMg * PYR / KmPYR + KdADPMg / KdMg * P / KmP * MgADP / KefADP * AMP / KdAMP / (W * (1 + MG / KdMg)) + (ADP - MgADP) / KefADP * PYR / KmPYR + KdATPMg / KdMg * P / KmP * AMP / KdAMP * MgATP / KefATP / (W * (1 + MG / KdMg)) + (ATP - MgATP) / KefATP * PYR / KmPYR + (1 + MG / KdMg) * PEP / KmPEP / W + alpha * (1 + MG / KdMg) * PEP / KdPEP * PYR / KmPYR + (1 + MG / KdMg) * PYR / KdPYR * PEP / KmPEP / W)
- Function_for_RPI(E4P, Keq, KmE4P, KmR5P, KmRU5P, R5P, RU5P, Vmax) = Vmax * (RU5P - R5P / Keq) / KmRU5P / (1 + RU5P / KmRU5P + R5P / KmR5P + E4P / KmE4P)
- Function_for_MAD(ACCOA, ASP, ATP, COA, KefrACCOA, KefrASP, KefrATP, KefrCOA, KeftACCOA, KeftASP, KeftATP, KeftCOA, KirNAD, KitNAD, KmrMAL, KmrMg, KmrMn, KmrNAD, KmtMAL, KmtMg, KmtMn, KmtNAD, L0, MAL, MG, MN, NAD, Vmax, n) = Vmax * n * MAL * NAD / (KmrMAL * KirNAD) / (1 + KmrNAD / KirNAD * MAL / KmrMAL + NAD / KirNAD + MAL / KmrMAL * NAD / KirNAD) * (MG / KmrMg + MN / KmrMn) / (1 + MG / KmrMg + MN / KmrMn) / (1 + L0 * ((1 + ASP / KeftASP) * (1 + MG / KmtMg + MN / KmtMn) * (1 + ATP / KeftATP) * (1 + ACCOA / KeftACCOA + COA / KeftCOA) * (1 + KmtNAD / KitNAD * MAL / KmtMAL + NAD / KitNAD + MAL / KmtMAL * NAD / KitNAD) / ((1 + ASP / KefrASP) * (1 + MG / KmrMg + MN / KmrMn) * (1 + ATP / KefrATP) * (1 + ACCOA / KefrACCOA + COA / KefrCOA) * (1 + KmrNAD / KirNAD * MAL / KmrMAL + NAD / KirNAD + MAL / KmrMAL * NAD / KirNAD)))^n)
- Function_for_ACN_1(ACO, CIT, ICIT, Keq, KmACO, KmCIT, KmICIT, Vmax) = Vmax * (CIT - ACO / Keq) / KmCIT / (1 + CIT / KmCIT + ACO / KmACO + ICIT / KmICIT)
- Function_for_PGL(G6P, GL6P, Keq, KiG6P, KmGL6P, KmPGN, PGN, Vmax) = Vmax * (GL6P - PGN / Keq) / KmGL6P / (1 + GL6P / KmGL6P + PGN / KmPGN + G6P / KiG6P)
- Function_for_ICD(AKG, ICIT, Keq, KmAKG, KmICIT, KmNADP, KmNADPH, NADP, NADPH, icd, kcat) = icd * kcat * (ICIT * NADP - AKG * NADPH / Keq) / (KmICIT * KmNADP) / ((1 + ICIT / KmICIT) * (1 + NADP / KmNADP) + (1 + AKG / KmAKG) * (1 + NADPH / KmNADPH) - 1)
- Function_for_LPD(AKG, COA, KdAKG, KmAKG, KmCOA, KmNAD, NAD, Vmax, alpha) = Vmax * COA * AKG * NAD * (1 - AKG / KdAKG) / (KmCOA * KmAKG * KmNAD) / (COA / KmCOA * AKG / KmAKG + COA / KmCOA * NAD / KmNAD + AKG / KmAKG * NAD / KmNAD + COA / KmCOA * AKG / KmAKG * NAD / KmNAD - AKG / KdAKG * (COA / KmCOA * AKG / KmAKG + AKG / KmAKG * NAD / KmNAD + alpha * COA / KmCOA * AKG / KmAKG * NAD / KmNAD))
- Function_for_SK(ADP, ATP, COA, Keq, KmADP, KmATP, KmCOA, KmP, KmSUC, KmSUCCOA, P, SUC, SUCCOA, Vmax) = Vmax * (ADP * SUCCOA * P - ATP * COA * SUC / Keq) / (KmADP * KmSUCCOA * KmP) / ((1 + ADP / KmADP) * (1 + SUCCOA / KmSUCCOA) * (1 + P / KmP) + (1 + ATP / KmATP) * (1 + COA / KmCOA) * (1 + SUC / KmSUC) - 1)
- Function_for_FUMA(FUM, Keq, KmFUM, KmMAL, MAL, Vmax) = Vmax * (FUM - MAL / Keq) / KmFUM / (1 + FUM / KmFUM + MAL / KmMAL)
- Function_for_MDH(Keq, KiNAD, KiNADH, KiOAA, KmMAL, KmNAD, KmNADH, KmOAA, MAL, NAD, NADH, OAA, Vmax) = Vmax * (NADH * OAA - MAL * NAD / Keq) / (KiNADH * KmOAA) / (1 + KmNAD / KiNAD * MAL / KmMAL + NAD / KiNAD + MAL / KmMAL * NAD / KiNAD + NADH / KiNADH + KmNAD / KiNAD * MAL / KmMAL * NADH / KiNADH + KmNADH / KiNADH * OAA / KmOAA + KmNADH / KiNADH * NAD / KiNAD * OAA / KmOAA + MAL * NAD * OAA / (KiNAD * KiOAA * KmMAL) + NADH / KiNADH * OAA / KmOAA + Keq * KiNADH * KmOAA / (KiNAD * KmMAL) * KmNAD / KiNAD * MAL / KmMAL * NADH / KmNADH * OAA / KiOAA)
- Function_for_CYA(ATP, CAMP, Keq, P, k, eiiaP, KaeiiaP) = k * (ATP - CAMP * P^2 / Keq) * eiiaP / (eiiaP + KaeiiaP)
- Function_for_NDH1(Vmax, Hin, Hout, NADH, Q, NAD, QH2, Keq) = Vmax / (1 + (ln(Hout / Hin) / ln(10))^2) * (NADH * Q - NAD * QH2 / Keq)
- Function_for_GROWTH(Vmax, G6P, E4P, PGA3, OAA, AKG, PYR, R5P, PEP, GAP, F6P, NADPH, ACCOA, NAD, ATP, KmG6P, KmE4P, KmPGA3, KmOAA, KmAKG, KmPYR, KmR5P, KmPEP, KmGAP, KmF6P, KmNADPH, KmACCOA, KmNAD, KmATP) = Vmax * G6P * E4P * PGA3 * OAA * AKG * PYR * R5P * PEP * GAP * F6P * NADPH * ACCOA * NAD * ATP / (KmG6P * KmE4P * KmPGA3 * KmOAA * KmAKG * KmPYR * KmR5P * KmPEP * KmGAP * KmF6P * KmNADPH * KmACCOA * KmNAD * KmATP) / ((1 + G6P / KmG6P) * (1 + E4P / KmE4P) * (1 + PGA3 / KmPGA3) * (1 + OAA / KmOAA) * (1 + AKG / KmAKG) * (1 + PYR / KmPYR) * (1 + R5P / KmR5P) * (1 + PEP / KmPEP) * (1 + GAP / KmGAP) * (1 + F6P / KmF6P) * (1 + NADPH / KmNADPH) * (1 + ACCOA / KmACCOA) * (1 + NAD / KmNAD) * (1 + ATP / KmATP))
- Function_for_ACS(ACEx, ATP, COA, KmACE, KmATP, KmCOA, Vmax, cell) = cell * Vmax * ACEx * ATP * COA / (KmACE * KmATP * KmCOA) / ((1 + ACEx / KmACE) * (1 + ATP / KmATP) * (1 + COA / KmCOA))
- Function_for_ACEB(ACCOA, COA, GLX, Keq, KmACCOA, KmCOA, KmGLX, KmMAL, MAL, Vmax) = Vmax * (ACCOA * GLX - COA * MAL / Keq) / (KmACCOA * KmGLX) / ((1 + ACCOA / KmACCOA) * (1 + GLX / KmGLX) + (1 + COA / KmCOA) * (1 + MAL / KmMAL) - 1)
- Function_for_ADK(ADP, AMP, ATP, Keq, k) = k * (AMP * ATP - ADP^2 / Keq)
- Function_for_SQR(FADH2, Q, FAD, QH2, Keq, Vmax) = Vmax * (FADH2 * Q - FAD * QH2 / Keq)
- Function_for_NDH2(Vmax, NADH, Q, NAD, QH2, Keq) = Vmax * (NADH * Q - NAD * QH2 / Keq)
- Function_for_PIT(Vmax, Hout, Hin, Pp, KmPp, Kr, P, KmP) = Vmax * ((ln(Hout / Hin) / ln(10))^2 / (1 + (ln(Hout / Hin) / ln(10))^2) * Pp / (KmPp + Pp) - Kr / (1 + (ln(Hout / Hin) / ln(10))^2) * P / (KmP + P))
- Function_for_ACEK_2(Keq, P, icd, icdP, k) = k * (icdP - icd * P / Keq)
- Function_for_CYTBO(Vmax, Hin, Hout, Keq, O2, QH2, Q) = Vmax / (1 + (ln(Hout / Hin) / ln(10))^2) * (QH2^2 * O2 - Q^2 / Keq)
- Function_for_GL6P_HYDROLYSIS(KGl6Phydrol, GL6P, PGN, KeqGl6Phydrol) = KGl6Phydrol * (GL6P - PGN / KeqGl6Phydrol)
- Function_for_XCH_RMM(Vmax, S, P, Km) = Vmax * (S / Km - P / Km) / (1 + S / Km + P / Km)
- Function_for_ACEK_1(ADP, ATP, Keq, icd, icdP, k) = k * (ATP * icd - ADP * icdP / Keq)
- Function_for_EDD(KDPG, Keq, KmKDPG, KmPGN, PGN, Vmax) = Vmax * (PGN - KDPG / Keq) / KmPGN / (1 + PGN / KmPGN + KDPG / KmKDPG)
- Function_for_DOS(AMP, CAMP, Keq, k) = k * (CAMP - AMP / Keq)
- Function_for_ACK(ACEx, ACP, ADP, ATP, Keq, KmACE, KmACP, KmADP, KmATP, Vmax, cell) = cell * Vmax * (ACP * ADP - ACEx * ATP / Keq) / (KmACP * KmADP) / ((1 + ACP / KmACP + ACEx / KmACE) * (1 + ADP / KmADP + ATP / KmATP))
- Function_for_PTA(ACCOA, ACP, COA, Keq, KiACCOA, KiACP, KiCOA, KiP, KmACP, KmP, P, Vmax) = Vmax * (ACCOA * P - ACP * COA / Keq) / (KiACCOA * KmP) / (1 + ACCOA / KiACCOA + P / KiP + ACP / KiACP + COA / KiCOA + ACCOA * P / (KiACCOA * KmP) + ACP * COA / (KmACP * KiCOA))
- Function_for_EDA(GAP, KDPG, Keq, KmGAP, KmKDPG, KmPYR, PYR, Vmax) = Vmax * (KDPG - GAP * PYR / Keq) / KmKDPG / (1 + KDPG / KmKDPG + (1 + GAP / KmGAP) * (1 + PYR / KmPYR) - 1)
- Function_for_PNT(Keq, NAD, NADH, NADP, NADPH, k) = k * (NAD * NADPH - NADH * NADP / Keq)
- Function_for_ATP_MAINTENANCE(Vmax, ADP, P, ATP, Keq) = Vmax * (ATP - ADP * P / Keq)
- Function_for_ATP_SYN(Vmax, Hin, Hout, ADP, P, ATP, Keq) = Vmax * (ln(Hout / Hin) / ln(10))^4 / (1 + (ln(Hout / Hin) / ln(10))^4) * (ADP * P - ATP / Keq)
- Function_for_PTS_0(KmPEP, KmPYR, PEP, PYR, ei, eiP, kF, kR) = kF * ei * PEP^2 / (KmPEP^2 + PEP^2) - kR * eiP * PYR^2 / (KmPYR^2 + PYR^2)
- Function_for_GLC_FEED(FEED, cell, extracellular) = cell * FEED / extracellular
- Function_for_PTS_4(G6P, GLCx, KmG6P, KmGLC, cell, eiicb, eiicbP, kF, kR) = cell * (kF * eiicbP * GLCx / (KmGLC + GLCx) - kR * eiicb * G6P / (KmG6P + G6P))
- Function_for__1_3_GlyK(Vmax, A, B, Kia, Kmb, Kma) = Vmax * A * B / (Kia * Kmb + Kmb * A + Kma * B + A * B)
- Function_for__1_5_GluD(Vmax, A, Kma, B, Kmb, n) = Vmax * A / (Kma + A) * (B / Kmb)^n / (1 + (B / Kmb)^n)
- Function_for__1_1_G3PD2(A, B, P, Q, Keq, Kma, Kmp, Kmb, Kmq, Vmax) = Vmax * (A * B - P * Q / Keq) / (Kma * Kmb) / ((1 + A / Kma) * (1 + B / Kmb) + (1 + P / Kmp) * (1 + Q / Kmq) - 1)
- Rate_Law_for__1_8_GlyDh(Vmax, H3, J3, L3, I3, K3) = Vmax * (H3 / J3)^L3 / (1 + (H3 / J3)^L3) * (I3 / K3)^L3 / (1 + (I3 / K3)^L3)
- Function_for__1_6_AspTA(Vmax, A, B, P, Q, Keq, Kmb, Kma, Kmp, Kmq) = Vmax * (A * B - P * Q / Keq) / (Kmb * A + Kma * B + Kma * Kmb * P / Kmp + Kma * Kmb * Q / Kmq + A * B + A * P * Kmb / Kmp + B * Q * Kma / Kmq + Kma * Kmb * P * Q / (Kmp * Kmq))
- Function_for__1_4_ACCOAC(Vmax, A, Kma, P, Kip, B, Kmb) = Vmax * A / (Kma * P / Kip + A) * B / (Kmb + B)

Parameters
FEED = 0.46; KdADPMg = 1.27771; KdATPMg = 0.0847634; KdFDPMg = 5.81; KmICIT_ACN = 9.31352; KmCIT_ACN = 0.0628882; KmACO_ACN = 0.02001; KeqNDH = 27.6193; DILL = 5.556e-05

This is Oliveira2020 - E. coli Extended Central Carbon Metabolism from Glycerol (BioModels MODEL2010160002).



The kinetic model of E. coli central carbon metabolism developed by Millard et al. 2016 was extended to include the production Glycerol, Malonyl-CoA, and Beta-Alanine. This model was then used as a base to insert three independent heterologous pathways for 3-hydroxypropionate and acrylic acid production. (part 2 of 2)